Deleted entry
EC 3.2.1.110
Class: Hydrolases > Glycosylases > Glycosidases, i.e. enzymes that hydrolyse O- and S-glycosyl compounds

Comment:
* Deleted entry: mucinaminylserine mucinaminidase. The enzyme is identical to EC 3.2.1.97, glycopeptide alpha-N-acetylgalactosaminidase

History:
* EC 3.2.1.110 created 1984, deleted 2008
